Toll-like receptor signalling in B cells during systemic lupus erythematosus
Toll-like receptor signalling in B cells during systemic lupus erythematosus. Simon Fillatreau, et al. Nat Rev Rheumatol. 2020 Dec 18 :1-11. PMC7747191, F2

Two distinct pathways generate pathogenic antibody-secreting cells in patients with systemic lupus erythematosus (SLE): germinal centre reactions and the extrafollicular pathway, both of which engage resting naive B cells. The germinal centre pathway generates the DN1 subset of double negative B cells (DN1 B cells; that is, IgD− CD27− cells that are CXCR5+) and the memory B cells produced in germinal centres can re-enter the germinal centre reaction or differentiate into antibody-secreting cells that produce isotype switched anti-Smith and anti-RNP. The spontaneous generation of the germinal centre is dependent on TLR7. TLR7 also drives the extrafollicular pathway, in which resting naive B cells become activated naive B cells (CD11c+IgD+CD27−CD21−MTG+CD23−) and, subsequently, the DN2 subset of IgD− CD27− double-negative B cells (DN2 B cells; IgD− CD27− CD11c+ Tbet+ CD69+CD21−CD24−CD38−CXCR5−FCRL4−FCRL5+). DN2 B cells are precursors of pathogenic antibody-secreting cells in patients with SLE, the differentiation into which is promoted by TLR7, IL-21 and IFNγ. Of note, resting naive B cells can also generate, in a manner dependent on the B cell receptor (BCR), regulatory plasma cells that are characterized by the cell surface expression of lymphocyte activation gene 3 protein (LAG-3). These regulatory plasma cells produce a uniquely high level of IL-10 in response to TLR signalling. At steady state, they also secrete IgM with reactivity against antigens expressed by damaged cells, suggesting that they might be involved in the clearance of damaged cells.

Candidate Homo sapiens genes, from OCR of the figure and alias matching: TLR7, BCR, LAG3, CXCR5, IFNG
